6-phosphofructo-2-kinase 2 (PFK27, YOL136C, UniProt Q12471); also called 6PF-2-K 2, Phosphofructokinase 2 II

Organism: Saccharomyces cerevisiae S288C
EC: 2.7.1.105
General function: Involved in catalytic activity
Specific function: Synthesis of fructose 2,6-bisphosphate

Reactions:
β-D-fructofuranose 6-phosphate + Adenosine triphosphate => ADP + hydron + D-Fructose 2,6-bisphosphate
Adenosine triphosphate + Fructose 6-phosphate => D-Fructose 2,6-bisphosphate + hydron + ADP

Pathways:
Fructose Metabolism (PW002390); Fructose and mannose metabolism (ec00051)

Metabolites:
D-Fructose 2,6-bisphosphate; Fructose 6-phosphate; Adenosine triphosphate; hydron; ADP; β-D-fructofuranose 6-phosphate

Gene Ontology:
Function: ATP binding; phosphotransferase activity, alcohol group as acceptor; phosphofructokinase activity; catalytic activity; transferase activity; 6-phosphofructo-2-kinase activity; transferase activity, transferring phosphorus-containing groups; binding; nucleoside binding; purine nucleoside binding; adenyl nucleotide binding; adenyl ribonucleotide binding
Process: small molecule metabolic process; alcohol metabolic process; monosaccharide metabolic process; hexose metabolic process; metabolic process; fructose metabolic process; fructose 2,6-bisphosphate metabolic process

References:
PMID 8861205, PMID 8896270, PMID 9169874, PMID 18407956